Ligand: ft
Organism: Drosophila melanogaster
Protein name: Cadherin-related tumor suppressor

Receptors in cell-cell communication lists:
- ds (Protein dachsous): listed by FlyPhoneDB, FlyPhoneDB2; other; high rank; annotation